Contributions of Glycogen to Astrocytic Energetics during Brain Activation
Contributions of Glycogen to Astrocytic Energetics during Brain Activation. Gerald A. Dienel, et al. Metab Brain Dis. ;30(1):281-298. PMC4130810, F1

The glycogen shunt involves passage of blood-borne glucose (Glc) through glycogen before the glucose-6-phosphate (Glc-6-P) is metabolized further via the glycolytic pathway to pyruvate (Pyr) or by the pentose phosphate shunt pathway (PPP). The PPP causes decarboxylation of carbon one of glucose and generates 2 NADPH per glucose for management of oxidative stress; the rest of the carbon re-enters the glycolytic pathway. Incorporation of label from blood-borne glucose into glycogen is low and mainly labels the outer tiers; the inner tiers are mainly unlabeled unless glycogen is depleted prior to labeling. Most of the label derived from glucose is recovered in the tricarboxylic acid (TCA) cycle-derived amino acids, mainly glutamate. However, lactate (Lac) is generated in neurons or astrocytes or both, and some is released from brain under resting conditions. Most of the glucose phosphorylated by hexokinase (HK) in brain (i.e., total glucose consumed) is oxidized, and the ratio of the rate of glucose to oxygen utilization (CMRO2/CMRglc) is close to the theoretical maximum of 6; measured values are slightly lower than 6 due to lactate efflux and non-oxidative biosynthetic activity.
